High frequency of clonal hematopoiesis in Erdheim-Chester disease
High frequency of clonal hematopoiesis in Erdheim-Chester disease. Fleur Cohen Aubart, et al. Blood. 2021 Jan 28;137(4):485-492. PMC8555377, F3

Mutational status of single-cell colonies derived from CD34+ 38−BM progenitor cells in 7 ECD patients. Mutational status of single-cell colonies derived from CD34+38− progenitor cells of 3 ECD patients (#A, B/13, and C) harboring both MAPK pathway and additional myeloid mutations, and of 5 ECD patients (#D/7, E, F/4, G/16, and H) harboring myeloid mutations. Of note, a larger number of colonies were sequenced for the MAPK pathway mutations and only the colonies sequenced for both MAPK pathway mutations and additional myeloid mutations are depicted. Patients who had hematological neoplasms are indicated by “/X”, the X number referring to the number on . The full details of the mutation list, and correspondence between BM and tissue mutations, are shown in supplemental Table 7.

Possible Homo sapiens genes, matched automatically to the figure's text: TET2, NRAS, BRAF, KRAS, DNMT3A, U2AF1, EZH2, MAP2K1, SF3B1
